RRAS2 mutation
KEGG variant 22800v1, Homo sapiens
Type: Gain of function
Gene: RRAS2  ras-related protein R-Ras2 isoform a

## Variations
  mutations; OmimVar: 600098

## Networks
  MAPK signaling (nt06526)

## Diseases
  Noonan syndrome (H01738)

## References
  Tartaglia M et al. The molecular genetics of RASopathies: An update on novel disease genes and new disorders. Am J Med Genet C Semin Med Genet 190:425-439 (2022) PMID:36394128
